Cariprazine H1-Antihistamine Immune Response Action Pathway (SMP0175156)

Organism: Homo sapiens
Category: Metabolite Pathway / Drug Action

Description
Cariprazine is an H1-antihistamine. H1-antihistamines interfere with the agonist action of histamine at the H1 receptor and are administered to attenuate inflammatory process in order to treat conditions such as allergic rhinitis, allergic conjunctivitis, and urticaria. H1-antihistamines act on H1 receptors in T-cells to inhibit the immune response, in blood vessels to constrict dilated blood vessels, and in smooth muscles of lungs and intestines to relax those muscles. H1-antihistamines interfere with the agonist action of histamine at the H1 receptor and are administered to attenuate inflammatory process in order to treat conditions such as allergic rhinitis, allergic conjunctivitis, and urticaria. Reducing the activity of the NF-κB immune response transcription factor through the phospholipase C and the phosphatidylinositol (PIP2) signalling pathways also decreases antigen presentation and the expression of pro-inflammatory cytokines, cell adhesion molecules, and chemotactic factors. Furthermore, lowering calcium ion concentration leads to increased mast cell stability which reduces further histamine release. First-generation antihistamines readily cross the blood-brain barrier and cause sedation and other adverse central nervous system (CNS) effects (e.g. nervousness and insomnia). Second-generation antihistamines are more selective for H1-receptors of the peripheral nervous system (PNS) and do not cross the blood-brain barrier. Consequently, these newer drugs elicit fewer adverse drug reactions.

Proteins
Nuclear factor NF-kappa-B p105 subunit (NFKB1, P19838); Inositol 1,4,5-trisphosphate receptor type 1 (ITPR1, Q14643); Protein kinase C alpha type (PRKCA, P17252); Voltage-dependent P/Q-type calcium channel subunit alpha-1A (CACNA1A, O00555); Voltage-dependent L-type calcium channel subunit beta-1 (CACNB1, Q02641); Voltage-dependent calcium channel subunit alpha-2/delta-2 (CACNA2D2, Q9NY47); Histamine H1 receptor (HRH1, P35367); Phospholipase

Genes in the diagram
PRKCB, GNAQ, PLCB1

Compounds and other labels in the diagram
Antigen; Calcium; diacylglycerol; Histamine; Inhibition; Inositol 1,4,5-trisphosphate; Phosphatidylinositol 4,5-bisphosphate; Protein

References
PMID 22035879, PMID 7913608, PMID 2174351, PMID 29126136, PMID 11118617, PMID 10760467, PMID 9628581, PMID 7945203, PMID 7852357, PMID 7500840, PMID 11176968, PMID 10049321, PMID 8898206, PMID 1385409, PMID 1309651, PMID 7916667, PMID 9880589, PMID 10766861